ZFAS1 (Homo sapiens): relations recorded in Comparative Toxicogenomics Database
Pathway Commons computed the links between genes from records about chemicals. Many just mean that two genes share a chemical or a treatment in the cited papers.

ZFAS1 has its expression controlled by NOG [PMID 27188386].
ZFAS1 is affected by (-)-demecolcine [PMID 23649840]; (-)-epigallocatechin 3-gallate [PMID 22079256]; 17beta-estradiol [PMID 23019147]; Arsenic [PMID 25304211]; Copper [PMID 20971185]; N,N-diethyl-m-toluamide [PMID 28991164]; N-methyl-4-phenylpyridinium [PMID 24810058]; Vincristine [PMID 23649840]; acrylamide [PMID 32763439]; aflatoxin B1 [PMID 27153756]; alpha phellandrene [PMID 25075043]; aristolochic acid A [PMID 33212167]; bisphenol A [PMID 29275510, 30903817]; butan-1-ol [PMID 29432896]; carbamazepine [PMID 25979313]; chloropicrin [PMID 26352163]; cisplatin [PMID 27392435, 27594783]; crotonaldehyde [PMID 20471460]; cyclosporin A [PMID 20106945, 27989131]; dicrotophos [PMID 28302478]; dorsomorphin [PMID 27188386]; ethyl methanesulfonate [PMID 23649840]; fipronil [PMID 28991164]; formaldehyde [PMID 23649840]; leflunomide [PMID 28988120].
ZFAS1 is affected by methyl methanesulfonate [PMID 23649840]; methylisothiazolinone [PMID 31629900]; monobenzyl phthalate [PMID 29385630]; paracetamol [PMID 21420995]; potassium chromate [PMID 22079256]; sodium arsenite [PMID 34032870]; trichostatin A [PMID 26272509, 27188386]; tunicamycin [PMID 29453283]; valproic acid [PMID 23179753, 25192806, 25979313, 26272509, 27188386, 28001369].